A KEGG ortholog group

## Pathways
* Cadherin signaling (map04519)

## Functional classification
* KEGG Orthology (KO) > Brite Hierarchies > Protein families: signaling and cellular processes > Cell adhesion molecules
* Cell adhesion molecules > Cadherins > Major cadherins

The ortholog described above: cadherin 20, type 2
KEGG ortholog K06807
Symbol: CDH20

## Genes in model organisms
* Homo sapiens (human): CDH20
* Mus musculus (house mouse): Cdh20
* Rattus norvegicus (rat): Cdh20

## References
* Kools P et al. Characterization of three novel human cadherin genes (CDH7, CDH19, and CDH20) clustered on chromosome 18q22-q23 and with high homology to chicken cadherin-7. Genomics 68:283-95 (2000) PMID:10995570
